Possible Homo sapiens genes, matched automatically to the figure's text: PER1, NFIL3, PER2, IL1B, CLOCK, BMAL1, SIRT1, ACAN, SOX9, COL2A1

Caption: Interplay between melatonin and clock genes in joint during OA. Among pro‐inflammatory factors implicated in OA, IL‐1β accounts for disrupted expression of various clock genes. The role of BMAL1 is dominant in maintaining chondrocyte homeostasis in OA. Here, high levels of IL‐1β in the OA joint disturb the expression of most clock genes, leading to the suppression/reduction of BMAL‐1 expression, of which the loss of Sirt1 expression is central. Loss of BMAL due to inhibition of Sirt1 or via other pathways (up‐regulation of REV‐ERB‐α) can lead to the activation of MMPs, hence promote joint degradation. Melatonin is implicated in clock gene expression at least via two ways: (1) direct inhibitory actions on the release of pro‐inflammatory cytokines (TNF‐α, IL‐ 1β, IL‐8); and (2) blockade of NFkB signalling, which leads to the inhibition of matrix degrading enzymes (MMPs and Adamts4). Notably, circadian gene expression of Sirt1 is a prerequisite for BMAL activation and for the anti‐inflammatory effects of melatonin in the OA joints. Both melatonin and BMAL exploit a common pathway (TGF‐β signalling) to enhance matrix synthesis by articular chondrocytes.
Paper: Melatonin in regulation of inflammatory pathways in rheumatoid arthritis and osteoarthritis: involvement of circadian clock genes. Rana Jahanban‐Esfahlan, et al. Br J Pharmacol. 2018 Aug;175(16):3230-3238. PMC6057898, Figure 3
Pathway figure: Interplay between melatonin and clock genes in joint during OA
